Eif5a (MGI:MGI:106248)
GO-CAM causal activity model. Organism: Mus musculus.

Annotated activities:
- Eif5a acts causally upstream of or within positive regulation of apoptotic process [direct assay: PMID 12894223]
Other statements:
- Eif5a (located in cytoplasm) [direct assay: PMID 17707773]
- Eif5a (located in nucleus) [direct assay: PMID 17707773]